odad4 (ZFIN:ZDB-GENE-040426-995)
GO-CAM causal activity model. Organism: Danio rerio.

Annotated activities:
- odad4 acts causally upstream of or within otolith morphogenesis [mutant phenotype: PMID 25860617]
- odad4 acts causally upstream of or within cilium assembly [mutant phenotype: PMID 25860617]
- odad4 acts causally upstream of or within determination of heart left/right asymmetry [mutant phenotype: PMID 25860617]